Impaired, oligodendrocyte maturation
Key event 2106, AOP-Wiki

Level of organisation: Cellular

Part of:
- Thyroid hormone antagonism leading to impaired oligodendrocyte maturation during development and subsequent decreased cognition (AOP 485, as key event)
- Thyroid Peroxidase Inhibition Leading to Reduced, Swimming Performance via Hypomyelination (AOP 605, as key event)
- Thyroid Hormone Excess Leading to Reduced, Swimming Performance via Hypomyelination (AOP 608, as key event)